EC 2.2.1.11: 6-deoxy-5-ketofructose 1-phosphate synthase

Reaction catalysed:
- beta-D-fructose 1,6-bisphosphate + methylglyoxal = 1-deoxy-D-threo-hexo-2,5-diulose 6-phosphate + D-glyceraldehyde 3-phosphate
- beta-D-fructose 1-phosphate + methylglyoxal = 1-deoxy-D-threo-hexo-2,5-diulose 6-phosphate + D-glyceraldehyde
Other names: DKFP synthase
Comments:
- The enzyme plays a key role in an alternative pathway of the biosynthesis of 3-dehydroquinate (DHQ), which is involved in the canonical pathway for the biosynthesis of aromatic amino acids.
- The enzyme can also catalyze the reaction of EC 4.1.2.13.
Class: Transferases (EC 2.-.-.-) > Transferring aldehyde or ketonic groups (EC 2.2.-.-) > Transketolases and transaldolases (EC 2.2.1.-)
Rhea reactions: beta-D-fructose 1,6-bisphosphate + methylglyoxal = 1-deoxy-D-threo-hexo-2,5-diulose 6-phosphate + D-glyceraldehyde 3-phosphate (RHEA:31911); beta-D-fructose 1-phosphate + methylglyoxal = 1-deoxy-D-threo-hexo-2,5-diulose 6-phosphate + D-glyceraldehyde (RHEA:32259)
Pathways recorded on its proteins:
- Aromatic compound metabolism (1)

Swiss-Prot proteins (1 in 1 organisms):
- Methanocaldococcus jannaschii (strain ATCC 43067 / DSM 2661 / JAL-1 / JCM 10045 / NBRC 100440) (Methanococcus jannaschii): MJ1585 (Q58980)
